An enzyme

Reaction
trans-cinnamate + NADPH + H+ + O2 = 2-hydroxycinnamate + NADP+ + H2O

Reactions in KEGG
trans-Cinnamate + Oxygen + NADPH + H+ <=> trans-2-Hydroxycinnamate + NADP+ + H2O (R02254)

Substrates
trans-cinnamate; NADPH; H+; O2

Products
2-hydroxycinnamate; NADP+; H2O

Pathways
Phenylalanine metabolism (map00360)
Biosynthesis of various plant secondary metabolites (map00999)
Metabolic pathways (map01100)
Biosynthesis of secondary metabolites (map01110)
Microbial metabolism in diverse environments (map01120)

Name of this enzyme: trans-cinnamate 2-monooxygenase
EC 1.14.13.14
Class: Oxidoreductases > Acting on paired donors, with incorporation or reduction of molecular oxygen > With NADH or NADPH as one donor, and incorporation of one atom of oxygen into the other donor
Systematic name: trans-cinnamate,NADPH:oxygen oxidoreductase (2-hydroxylating)
Also called: cinnamic acid 2-hydroxylase; cinnamate 2-monooxygenase; cinnamic 2-hydroxylase; cinnamate 2-hydroxylase; trans-cinnamic acid 2-hydroxylase

History
EC 1.14.13.14 created 1976

References
Gestetner B and Conn EE. The 2-hydroxylation of trans-cinnamic acid by chloroplasts from Melilotus alba Desr. Arch Biochem Biophys 163:617-24 (1974) PMID:4153528
